FBF1: pathway-derived functional interactions
Reactome functional interaction network. Organism: Homo sapiens.

FBF1 acts on [catalysis] RAB8A.
FBF1 is acted on by [activation] SEPTIN2.
FBF1 is acted on by [expression control] CEBPA, CEBPB, SP1, USF1, USF2.
FBF1 is functionally linked, without direction, to [same complex, shared input] ACTR1A, AHI1, AKAP9, ALMS1, B9D1, B9D2, C2CD3, CC2D2A, CCP110, CDK1, CDK5RAP2, CEP131, CEP135, CEP152, CEP162, CEP164, CEP192, CEP250, CEP290, CEP41, CEP43, CEP57, CEP63, CEP70, CEP72, CEP76, CEP78, CEP83, CEP89, CEP97, CETN2, CKAP5, CLASP1, CNTRL, CPAP, CSNK1D, CSNK1E, DCTN1, DCTN2, DCTN3, DYNC1H1, DYNC1I2, DYNLL1, HAUS1, HAUS2, HAUS3, HAUS4, HAUS5, HAUS6, HAUS7, HAUS8, HSP90AA1, IQCB1, KIF24, MAPRE1, MARK4, MKS1, NDE1, NEDD1, NEK2, NINL, NPHP1, NPHP4, ODF2, OFD1, PAFAH1B1, PCM1, PCNT, PLK1, PLK4, PPP2R1A, PRKACA, PRKAR2B, RAB11A, RAB3IP, RPGRIP1L, SCLT1, SDCCAG8, SFI1, SSNA1, TCTN1, TCTN2, TCTN3, TMEM216, TMEM67, TTBK2, TUBA1A, TUBA4A, TUBB, TUBB4A, TUBB4B, TUBG1, YWHAE, YWHAG.